PSEN2 (Homo sapiens): relations recorded in Comparative Toxicogenomics Database
This database curates links between chemicals and genes. Its gene-to-gene pairs are inferred by rule, often only because both genes are linked to the same chemical, so the cited papers may not show a direct effect.

PSEN2 changes the state of PTK2 [PMID 12556443].
PSEN2 controls expression of APP; PTGS2; RBPJ [PMID 22302987].
PSEN2 has its expression controlled by IFNG [PMID 28242320]; PIK3CA [PMID 20453058].
PSEN2 is affected by (S)-naringenin [PMID 24586459]; 14-Deoxy-11,12-didehydroandrographolide [PMID 22101062]; 17beta-estradiol [PMID 23019147, 24586459]; Arsenic [PMID 32525701]; FR900359 [PMID 37730182]; Glyphosate [PMID 31295307]; Resveratrol [PMID 11606380]; S-(1,2-dichlorovinyl)-L-cysteine [PMID 35811015]; acrylamide [PMID 28959563, 32763439]; aminoguanidine [PMID 28242320]; benzo[a]pyrene [PMID 27901495]; bisphenol A [PMID 24586459]; calcium dichloride [PMID 25824407]; cannabidiol [PMID 28025562]; cobalt dichloride [PMID 19376846]; coumarin [PMID 35688186]; cycloheximide [PMID 22302987]; deguelin [PMID 33512557]; diethyldithiocarbamic acid [PMID 28242320]; doxorubicin [PMID 29803840]; enzalutamide [PMID 30940724]; lipopolysaccharide [PMID 28242320, 35811015]; niclosamide [PMID 36318118]; nimesulide [PMID 16331303]; picoxystrobin [PMID 33512557].
PSEN2 is affected by quercetin [PMID 35688186]; sarin [PMID 19522546]; sodium azide [PMID 12938025]; staurosporine [PMID 12556443]; taurine [PMID 16579726]; temozolomide [PMID 31758290]; tunicamycin [PMID 29453283]; valproic acid [PMID 23179753].